Organism: Bacillus clausii KSM-K16
Source: RegPrecise 3
Regulator type: Transcription factor
Regulation mode: repressor
Size: 4 genes in 1 operons
Method: comparative genomics reconstruction; positions are relative to the first gene's start codon

Regulated operons:
- nrdI-nrdE-nrdF-ymaB. Sites: AATCAATATATTGATT at -100 (score 5.1); CTACCATATGTGGTAT at -69 (score 4.3). Genes: nrdI (ABC3107): Ribonucleotide reduction protein NrdI; nrdE (ABC3108): Ribonucleotide reductase of class Ib (aerobic), alpha subunit (EC 1.17.4.1); nrdF (ABC3109): Ribonucleotide reductase of class Ib (aerobic), beta subunit (EC 1.17.4.1); ymaB (ABC3110): Putative enzyme involved in deoxyribonucleotide synthesis.

Regulon: NrdR regulon
Biological process: Deoxyribonucleotide biosynthesis
Effector: Deoxyribonucleotides
Regulator family: NrdR
Regulator locus tag: ABC2702
Regulog: NrdR - Bacillales
